Equation: L-proline betaine + NADH + O2 + H(+) = N-methyl-L-proline + formaldehyde + NAD(+) + H2O
Left side:
- L-proline betaine: CHEBI:35280; formula C7H13NO2, charge 0; SMILES C[N+]1(C)CCC[C@H]1C(=O)[O-]
- NADH [NADH(2−)]: CHEBI:57945; formula C21H27N7O14P2, charge -2; SMILES NC(=O)C1=CN([C@@H]2O[C@H](COP(=O)([O-])OP(=O)([O-])OC[C@H]3O[C@@H](n4cnc5c(N)ncnc54)[C@H](O)[C@@H]3O)[C@@H](O)[C@H]2O)C=CC1
- O2 [dioxygen]: CHEBI:15379; formula O2, charge 0; SMILES O=O
- H(+) [hydron]: CHEBI:15378; formula H, charge 1; SMILES [H+]
Right side:
- N-methyl-L-proline [N-methylproline zwitterion]: CHEBI:133743; formula C6H11NO2, charge 0; SMILES C[NH+]1CCC[C@H]1C(=O)[O-]
- formaldehyde: CHEBI:16842; formula CH2O, charge 0; SMILES C=O
- NAD(+) [NAD(1−)]: CHEBI:57540; formula C21H26N7O14P2, charge -1; SMILES NC(=O)c1ccc[n+]([C@@H]2O[C@H](COP(=O)([O-])OP(=O)([O-])OC[C@H]3O[C@@H](n4cnc5c(N)ncnc54)[C@H](O)[C@@H]3O)[C@@H](O)[C@H]2O)c1
- H2O [water]: CHEBI:15377; formula H2O, charge 0; SMILES O
Reaction SMILES (left to right): C[N+]1(C)CCC[C@H]1C(=O)[O-].NC(=O)C1=CN([C@@H]2O[C@H](COP(=O)([O-])OP(=O)([O-])OC[C@H]3O[C@@H](N4C=NC5=C4N=CN=C5N)[C@H](O)[C@@H]3O)[C@@H](O)[C@H]2O)C=CC1.O=O.[H+]>>C[NH+]1CCC[C@H]1C(=O)[O-].[H]C([H])=O.NC(=O)C1=CC=C[N+]([C@@H]2O[C@H](COP(=O)([O-])OP(=O)([O-])OC[C@H]3O[C@@H](N4C=NC5=C4N=CN=C5N)[C@H](O)[C@@H]3O)[C@@H](O)[C@H]2O)=C1.[H]O[H]
Status: approved, chemically balanced.

Enzymes curated in Swiss-Prot (1 proteins, 1 organisms):
- Rhizobium meliloti (strain 1021) (Ensifer meliloti) (Sinorhizobium meliloti): stc2 (Q92ZP9; experimental; PMID:22224443)

Literature: PMID:22224443, PMID:24520058

Enzyme classification: EC 1.14.13.247, stachydrine N-demethylase
Cross-references: MetaCyc R501-RXN; KEGG R12511
Rhea entry RHEA:61616.
